Relations of Homo sapiens NKX3-1 in PhosphoSitePlus, through Pathway Commons

NKX3-1 has its phosphorylation controlled by ATM [PMID 23890999]; CSNK2A2 [PMID 16581776, 23129228]; DYRK1B [PMID 18757402, 23129228, 25777618, 31213464]; PIM1 [PMID 16581776, 18757402, 23129228, 25777618, 31213464]; PRKCA [PMID 11980664].